HLTF: innate immunity interactions
Curated in InnateDB. Organism: Homo sapiens.

- ELAVL1 interacts with HLTF (physical association; HLTF rna). anti bait coimmunoprecipitation, epithelial cell, cervical cancer cell line, PMID 19322201